A compound

Properties
- Formula: C11H16O
- Exact mass: 164.1201
- Mol weight: 164.2441

This compound is 4-Isopentylphenol.
KEGG compound C14697
Also called: p-Isoamylphenol

Cross-references
- CAS: 1805-61-4
- PubChem: 17395696
- ChEBI: 34428
- NIKKAJI: J539.756A
